Ortholog: DASH complex subunit DAM1
KEGG ortholog K02307
Symbol: DAM1

Pathways:
  Cell cycle - yeast (map04111)

Functional classification:
  KEGG Orthology (KO) > Brite Hierarchies > Protein families: genetic information processing > Chromosome and associated proteins
  Chromosome and associated proteins > Eukaryotic type > Centromeric chromatin formation proteins > Kinetochore proteins > DASH complex

Genes in model organisms:
  Saccharomyces cerevisiae (budding yeast): DAM1
  Schizosaccharomyces pombe (fission yeast): dam1

References:
  Cheeseman IM et al. Mitotic spindle integrity and kinetochore function linked by the Duo1p/Dam1p complex. J Cell Biol 152:197-212 (2001) doi:10.1083/jcb.152.1.197
